# The Membrane-anchored Lipid-binding Protein (LAM) Family (TC 9.B.198)

Transporter Classification Database family. Class 9: Incompletely Characterized Transport Systems; subclass 9.B: Putative transport proteins. 12 transport systems.

9.B.198.1.1  LAM1 (YSP1) of 1228 aas and 1 or more TMSs (Wong and Levine 2016).
  Example: LAM1 of Saccharomyces cerevisiae
  Protein: LAM1 (P38851) - Membrane-anchored lipid-binding protein LAM1 - Saccharomyces cerevisiae (strain ATCC 204508 / S288c) (Baker's yeast) - 2 TMS - Mitochondrion membrane / Single-pass membrane protein

9.B.198.1.2  LAM3 (SIP3) of 1229 aas and 1 or more TMSs.
  Example: LAM3 of Saccharomyces cerevisiae
  Protein: SIP3 (P38717) - Membrane-anchored lipid-binding protein SIP3 - Saccharomyces cerevisiae (strain ATCC 204508 / S288c) (Baker's yeast) - 2 TMS - Endoplasmic reticulum membrane / Single-pass membrane protein

9.B.198.1.3  SipA3 of 482 aas and 0 TMSs
  Example: SipA of Verticillium alfalfae (Verticillium wilt of alfalfa) (Verticillium albo-atrum)
  Protein: C9SP96 - SipA3 - Verticillium alfalfae (strain VaMs.102 / ATCC MYA-4576 / FGSC 10136) (Verticillium wilt of alfalfa)

9.B.198.1.4  Uncharacterized protein of 1363 aas and 1 or more TMSs
  Example: UP of Rhizophagus irregularis (Arbuscular mycorrhizal fungus) (Glomus intraradices)
  Protein: U9SI45 - Uncharacterized protein - Rhizophagus irregularis (strain DAOM 181602 / DAOM 197198 / MUCL 43194) (Arbuscular mycorrhizal fungus) - 2 TMS

9.B.198.1.5  Uncharacterized protein of 1234 aas and 1 or more TMSs
  Example: UP of Mucor circinelloides (Mucormycosis agent) (Calyptromyces circinelloides)
  Protein: S2IYZ3 - Uncharacterized protein - Mucor circinelloides f. circinelloides (strain 1006PhL) (Mucormycosis agent)

9.B.198.2.1  LAM2 (YSP2) of 1438 aas and 1 or more TMSs
  Example: LAM2 of Saccharomyces cerevisiae
  Protein: YSP2 (Q06681) - Membrane-anchored lipid-binding protein YSP2 - Saccharomyces cerevisiae (strain ATCC 204508 / S288c) (Baker's yeast) - 4 TMS - Mitochondrion membrane / Single-pass membrane protein
  Structures: 5YQI, 5YQQ, 5YS0, 6CAY

9.B.198.2.2  LAM4 (LTC3) OF 1345 aas and 1 or more TMSs.
  Example: LAM4 of Saccharomyces cerevisiae
  Protein: LAM4 (P38800) - Membrane-anchored lipid-binding protein LAM4 - Saccharomyces cerevisiae (strain ATCC 204508 / S288c) (Baker's yeast) - 1 TMS - Endoplasmic reticulum membrane / Single-pass membrane protein
  Structures: 5YQJ, 5YQP, 6BYD, 6BYM

9.B.198.2.3  LAM5 (LTC2) of 674 aas and 1 or more TMSs
  Example: LAM5 of Saccharomyces cerevisiae [OF]
  Protein: LAM5 (P43560) - Membrane-anchored lipid-binding protein LAM5 - Saccharomyces cerevisiae (strain ATCC 204508 / S288c) (Baker's yeast) - 1 TMS - Endoplasmic reticulum membrane / Single-pass membrane protein

9.B.198.2.4  Membrane-anchored lipid-binding protein, LAM6 or LTC1, of 693 aas and 1 (or more) TMSs (Wong and Levine 2016). It is involved in regulating various organellar membrane contact sites (Elbaz-Alon et al. 2015) and is involved in sterol transfer between intracellular membranes (Gatta et al. 2015). It selectively transports sterols between membranes in vivo and in vitro, and is involved in stress-dependent formation of sterol-enriched vacuolar membrane domains (Murley et al. 2015).
  Example: LAM6 of Saccharomyces cerevisiae
  Substrates: sterol
  Protein: LAM6 (Q08001) - Membrane-anchored lipid-binding protein LAM6 - Saccharomyces cerevisiae (strain ATCC 204508 / S288c) (Baker's yeast) - 1 TMS - Endoplasmic reticulum membrane / Single-pass membrane protein
  Structures: 5YQR

9.B.198.2.5  GRAM domain-containing protein 1B, GRAMD1B or ASTER-B, of 738 aas and 1 (or possibly more) TMSs. ASTER-A, B and C (TC#s 9.B.198.2.6, 5 and 7) can form homomeric and heteromeric complexes to move cholesterol and possibly phosphatidyl serine from the plasma membrane to the ER membrane (Naito and Saheki 2021).
  Example: GRAM domain protein 1B of Homo sapiens
  Substrates: phosphatidyl-L-serine, cholesterol
  Protein: GRAMD1B (Q3KR37) - Protein Aster-B - Homo sapiens (Human) - 1 TMS - Membrane / Single-pass membrane protein

9.B.198.2.6  GRAMD1A or Aster-A of 724 aas and 1 TMS near the C-terminus of the protein. It is a cholesterol transporter that mediates non-vesicular transport of cholesterol from the plasma membrane (PM) to the endoplasmic reticulum (ER) and contains unique domains for binding cholesterol and the PM, thereby serving as a molecular bridge for the transfer of cholesterol from the PM to the ER. It plays a crucial role in cholesterol homeostasis and has the unique ability to localize to the PM based on the level of membrane cholesterol. In lipid-poor conditions, it localizes to the ER membrane, and in response to excess cholesterol in the PM is recruited to the endoplasmic reticulum-plasma membrane contact sites (EPCS) which is mediated by the GRAM domain. At the EPCS, the sterol-binding VASt/ASTER domain binds to the cholesterol in the PM and facilitates its transfer from the PM to ER. It may play a role in tumor progression, and plays a role in autophagy regulation while being required for biogenesis of the autophagosome which requires its cholesterol-transfer activity (Laraia et al. 2019).
  Example: GRAMD1A of Homo sapiens
  Substrates: cholesterol
  Protein: GRAMD1A (Q96CP6) - Protein Aster-A - Homo sapiens (Human) - 1 TMS - Endoplasmic reticulum membrane / Single-pass membrane protein

9.B.198.2.7  GRAMD1C or Aster-C of 662 aas and 4 C-terminal TMSs. In lipid-poor conditions, it localizes to the ER membrane and in response to excess cholesterol in the plasma membrane (PM), it is recruited to the endoplasmic reticulum-plasma membrane contact sites (EPCS) which is mediated by the GRAM domain. At the EPCS, the sterol-binding VASt/ASTER domain binds to cholesterol in the PM and facilitates its transfer from the PM to ER.The GRAMDs form homo- and hetero-meric complexes to sense the levels of cholesterol in the PM and regulate transport of accessible PM cholesterol to the ER in order to maintain cholesterol homeostasis (Naito and Saheki 2021).
  Example: GRAMD1C of Homo sapiens
  Substrates: phosphatidyl-L-serine, phospholipid, cholesterol
  Protein: GRAMD1C (Q8IYS0) - Protein Aster-C - Homo sapiens (Human) - 1 TMS - Endoplasmic reticulum membrane / Single-pass membrane protein